Possible Homo sapiens genes, matched automatically to the figure's text: LATS1, LATS2, MST1, MOB1A, MOB1B, SAV1, NF2, TEAD1, TEAD2, TEAD4, TEAD3
Possible Mus musculus genes, matched automatically to the figure's text: Lats1, Lats2, Mst1, Mob1a, Mob1b, Sav1, Nf2, Tead1, Tead2, Tead4, Tead3

Caption: Schematic of the core Hippo signaling pathway in Drosophila and humans. Human molecules are in bold, Drosophila molecules in parentheses. Regulators, which act to restrict YAP/TAZ/Yki activation, are blue, and downstream transcriptional effectors are red.
Paper: The role of the Hippo pathway in human disease and tumorigenesis. Daniel A Barron, et al. Clin Transl Med. 2014;3:25-25. PMC4112623, F1
Pathway figure: The core Hippo signaling pathway in Drosophila and humans
